MNXR136109: C-4 sterol methyl oxidase (4,4-dimethylzymosterol)

Reaction: 3 NADP(+) (MNXM5) + intermediate-methylzymosterol-I (MNXM732412) + 4 H2O (WATER) = 4,4-dimethylzymosterol (MNXM728841) + 3 O2 (MNXM735438) + 3 NADPH (MNXM738702)
Not balanced or not checked.
Compounds:
- NADP(+) (MNXM5; chebi:58349), C21H25N7O17P3, charge -3, SMILES NC(=O)C1=CC=C[N+]([C@@H]2O[C@H](COP(=O)([O-])OP(=O)([O-])OC[C@H]3O[C@@H](N4C=NC5=C4N=CN=C5N)[C@H](OP(=O)([O-])[O-])[C@@H]3O)[C@@H](O)[C@H]2O)=C1
- intermediate-methylzymosterol-I (MNXM732412; seedM:cpd15212)
- H2O (WATER; mnx:WATER), H2O, charge 0, SMILES [H]O[H]
- 4,4-dimethylzymosterol (MNXM728841; seedM:cpd15210)
- O2 (MNXM735438; chebi:15379), O2, charge 0, SMILES O=O
- NADPH (MNXM738702; chebi:57783), C21H26N7O17P3, charge -4, SMILES NC(=O)C1=CN([C@@H]2O[C@H](COP(=O)([O-])OP(=O)([O-])OC[C@H]3O[C@@H](N4C=NC5=C4N=CN=C5N)[C@H](OP(=O)([O-])[O-])[C@@H]3O)[C@@H](O)[C@H]2O)C=CC1

The same reaction in each source database:
- ModelSEED rxn09622 (C-4 sterol methyl oxidase (4,4-dimethylzymosterol); C4STMO1): 3 NADPH + 3 O2 + 2 H+ + 4,4-dimethylzymosterol = 4 H2O + 3 NADP + intermediate-methylzymosterol-I
